TLR4 (Homo sapiens): relations recorded in PhosphoSitePlus

TLR4 has its phosphorylation controlled by PRKD1 [PMID 20557879].